MNXR185920: reaction in the MetaNetX namespace

Reaction: an electron-transfer quinol (MNXM162252) + L-methionine (R)-S-oxide residue (MNXM731287) = L-methionine residue (MNXM1928) + an electron-transfer quinone (MNXM2824) + H2O (WATER)
Mass and charge balanced.
Compounds:
- an electron-transfer quinol (MNXM162252; metacycM:ETR-Quinols), C6H2O2*4, charge 0, SMILES [*]C1=C([*])C(O)=C([*])C([*])=C1O
- L-methionine (R)-S-oxide residue (MNXM731287; chebi:45764), C5H9NO2S*2, charge 0, SMILES [*]N[C@@H](CC[S@@](C)=O)C([*])=O
- L-methionine residue (MNXM1928; chebi:16044), C5H9NOS*2, charge 0, SMILES [*]N[C@@H](CCSC)C([*])=O
- an electron-transfer quinone (MNXM2824; metacycM:ETR-Quinones), C6O2*4, charge 0, SMILES [*]C1=C([*])C(=O)C([*])=C([*])C1=O
- H2O (WATER; mnx:WATER), H2O, charge 0, SMILES [H]O[H]

The same reaction in each source database:
- ModelSEED rxn44756: H2O + ETR-Quinones + Protein-L-methionine = ETR-Quinols + Protein-L-methionine-R-S-oxides
